Pathway figure: Shared and interacting upstream trigger factors in ferroptosis and pyroptosis
Paper: The Crosstalk Mechanisms Between Ferroptosis and Pyroptosis and Their Applications in Diseases: From Molecular Networks to Clinical Strategies. Wei‐Yi Zhao, et al. J Cell Mol Med. 2026 Apr;30(8). PMC13099587, F1
Candidate Homo sapiens genes, from OCR of the figure and alias matching: GPX4, PINK1, SLC7A11, CGAS, LPO, GSDMD, TBK1, IRF3, H1-0, H1-3, H1-2, H1-1, H1-4
Candidate Mus musculus genes, from OCR of the figure and alias matching: H20, Gpx4, Pink1, Slc7a11, Cgas, Lpo, Gsdmd, Tbk1, Irf3, H8, H10, H9, H13, H2, H12, H11, H1, H7, H3

Caption: Shared and interacting upstream trigger factors in ferroptosis and pyroptosis. (A) ROS; (B) Ca2+; (C) Mitochondrial dysfunction; (D) cGAS‐ STING pathway. Green →, direct activation; grey ⇢, indirect activation; red ⊣, direct inhibition; red ‐ ‐ ‐ ⊣, indirect inhibition; green ↑, upregulation; red ↓, downregulation. Image created with BioRender
